# Limonoate D-ring-lactone
KEGG compound C16717

Properties
Formula: C26H32O9
Exact mass: 488.2046
Mol weight: 488.53

Reactions
Limonoate D-ring-lactone + H2O <=> Limonoate (R03624, EC 3.1.1.36)

Cross-references
PubChem: 96023241
ChEBI: 16226
J-GLOBAL: J82.300G
